Left side:
- uridine(54) in tRNA: GENERIC:10193; reactive part UMP residue (CHEBI:65315, position 54)
Right side:
- pseudouridine(54) in tRNA: GENERIC:14141; reactive part psi-uridine residue (CHEBI:65314, position 54)
Reaction SMILES (left to right): *O[C@H]1[C@@H](O)[C@H](N2C=CC(=O)NC2=O)O[C@@H]1COP(*)(=O)[O-]>>*O[C@H]1[C@@H](O)[C@H](C2=CNC(=O)NC2=O)O[C@@H]1COP(*)(=O)[O-]
Status: approved, chemically balanced.

Enzymes curated in Swiss-Prot (25 proteins, 25 organisms):
- Homo sapiens (Human): PUS10, tRNA pseudouridine synthase Pus10 (Q3MIT2; physiological direction left-to-right; experimental; PMID:30530625, PMID:31819270, PMID:33023933)
- Methanocaldococcus jannaschii (strain ATCC 43067 / DSM 2661 / JAL-1 / JCM 10045 / NBRC 100440) (Methanococcus jannaschii): pus10, tRNA pseudouridine synthase Pus10 (Q60346; experimental; PMID:18952823)
- Pyrococcus furiosus (strain ATCC 43587 / DSM 3638 / JCM 8422 / Vc1): pus10, tRNA pseudouridine synthase Pus10 (Q8U1R6; experimental; PMID:18952823)
- Acidilobus saccharovorans (strain DSM 16705 / JCM 18335 / VKM B-2471 / 345-15): pus10, tRNA pseudouridine synthase Pus10 (D9PZU4; by sequence model)
- Aeropyrum pernix (strain ATCC 700893 / DSM 11879 / JCM 9820 / NBRC 100138 / K1): pus10, tRNA pseudouridine synthase Pus10 (Q9YEN2; by sequence model)
- Archaeoglobus fulgidus (strain ATCC 49558 / DSM 4304 / JCM 9628 / NBRC 100126 / VC-16): pus10, tRNA pseudouridine synthase Pus10 (O29113; by sequence model)
- Caldivirga maquilingensis (strain ATCC 700844 / DSM 13496 / JCM 10307 / IC-167): pus10, tRNA pseudouridine synthase Pus10 (A8MDD0; by sequence model)
- Cenarchaeum symbiosum (strain A): pus10, tRNA pseudouridine synthase Pus10 (A0RUP0; by sequence model)
- Halorubrum lacusprofundi (strain ATCC 49239 / DSM 5036 / JCM 8891 / ACAM 34): pus10, tRNA pseudouridine synthase Pus10 (B9LQ94; by sequence model)
- Ignisphaera aggregans (strain DSM 17230 / JCM 13409 / AQ1.S1): pus10, tRNA pseudouridine synthase Pus10 (E0SNQ8; by sequence model)
- Korarchaeum cryptofilum (strain OPF8): pus10, tRNA pseudouridine synthase Pus10 (B1L7A7; by sequence model)
- Methanococcus voltae (strain ATCC BAA-1334 / A3): pus10, tRNA pseudouridine synthase Pus10 (D7DQH5; by sequence model)
- Methanopyrus kandleri (strain AV19 / DSM 6324 / JCM 9639 / NBRC 100938): pus10, tRNA pseudouridine synthase Pus10 (Q8TUV7; by sequence model)
- Methanosphaera stadtmanae (strain ATCC 43021 / DSM 3091 / JCM 11832 / MCB-3): pus10, tRNA pseudouridine synthase Pus10 (Q2NE45; by sequence model)
- Methanothermobacter marburgensis (strain ATCC BAA-927 / DSM 2133 / JCM 14651 / NBRC 100331 / OCM 82 / Marburg) (Methanobacterium thermoautotrophicum): pus10, tRNA pseudouridine synthase Pus10 (D9PYH9; by sequence model)
- Methanothrix thermoacetophila (strain DSM 6194 / JCM 14653 / NBRC 101360 / PT) (Methanosaeta thermophila): pus10, tRNA pseudouridine synthase Pus10 (A0B7V3; by sequence model)
- Mus musculus (Mouse): Pus10, tRNA pseudouridine synthase Pus10 (Q9D3U0; physiological direction left-to-right; by similarity)
- Nitrosopumilus maritimus (strain SCM1): pus10, tRNA pseudouridine synthase Pus10 (A9A215; by sequence model)
- Picrophilus torridus (strain ATCC 700027 / DSM 9790 / JCM 10055 / NBRC 100828 / KAW 2/3): pus10, tRNA pseudouridine synthase Pus10 (Q6L227; by sequence model)
- Pyrobaculum arsenaticum (strain DSM 13514 / JCM 11321 / PZ6): pus10, tRNA pseudouridine synthase Pus10 (A4WLQ5; by sequence model)
- Thermofilum pendens (strain DSM 2475 / Hrk 5): pus10, tRNA pseudouridine synthase Pus10 (A1RX33; by sequence model)
- Thermoplasma acidophilum (strain ATCC 25905 / DSM 1728 / JCM 9062 / NBRC 15155 / AMRC-C165): pus10, tRNA pseudouridine synthase Pus10 (Q9HIN9; by sequence model)
- Thermosphaera aggregans (strain DSM 11486 / M11TL): pus10, tRNA pseudouridine synthase Pus10 (D5TZL3; by sequence model)
- Vulcanisaeta distributa (strain DSM 14429 / JCM 11212 / NBRC 100878 / IC-017): pus10, tRNA pseudouridine synthase Pus10 (E1QUT8; by sequence model)
- Xenopus laevis (African clawed frog): pus10, tRNA pseudouridine synthase Pus10 (Q6ING2; physiological direction left-to-right; by similarity)

Literature: PMID:18952823

These participants make up RHEA:57876: uridine(54) in tRNA = pseudouridine(54) in tRNA
Gene Ontology function: GO:0106029 tRNA pseudouridine synthase activity
Cross-references: MetaCyc RXN-12501
Specific form of: a uridine in tRNA = a pseudouridine in tRNA (RHEA:54572)
